Pathway figure: Sensitization of FOLFOX-resistant colorectal cancer cells via the modulation of a novel pathway involving protein phosphatase 2A
Paper: Sensitization of FOLFOX-resistant colorectal cancer cells via the modulation of a novel pathway involving protein phosphatase 2A. Satya Narayan, et al. iScience. 2022 Jul 15;25(7):104518. PMC9218363, AF1
Automatic matches of the figure's words to Homo sapiens gene names (unchecked): PTPN5, TNFSF10, EIF4EBP1, EIF4E, EIF4E2, EIF4E3, CTAA1, LNPEP, SERPINB6, HACD1, CAP1, SORBS1, BRD4, CAP2, CDKN1A, TCEAL1, NSG1, H3P16, PPP2CA, AKT1, AKT2, AKT3, MTOR, EIF4G1, EIF4G2, EIF4G3, TCF23, TNFRSF10B, FADD, CASP1, CASP2, CASP4, CASP5, CASP6, CASP8, CASP9, CASP10, CASP12, CASP14, CASP3, CASP7, FANCB

Caption: Figure
